MNXR118577: reaction in the MetaNetX namespace

Reaction: diphosphate + (13E)-labda-7,13-dien-15-ol = (13E)-labda-7,13-dien-15-yl diphosphate + H2O
Mass and charge balanced.
Compounds:
- diphosphate (MNXM11; chebi:33019), HO7P2, charge -3, SMILES [H]OP(=O)([O-])OP(=O)([O-])[O-]
- (13E)-labda-7,13-dien-15-ol (MNXM3388; chebi:63683), C20H34O, charge 0, SMILES CC1=CC[C@H]2C(C)(C)CCC[C@]2(C)[C@H]1CC/C(C)=C/CO
- (13E)-labda-7,13-dien-15-yl diphosphate (MNXM4155; chebi:63682), C20H33O7P2, charge -3, SMILES CC1=CC[C@H]2C(C)(C)CCC[C@]2(C)[C@H]1CC/C(C)=C/COP(=O)([O-])OP(=O)([O-])[O-]
- H2O (WATER; mnx:WATER), H2O, charge 0, SMILES [H]O[H]

The same reaction in each source database:
- MetaCyc RXN-14243: (13E)-labda-7,13-dien-15-yl diphosphate + H2O => (13E)-labda-7,13-dien-15-ol + diphosphate
- Rhea 32079: (13E)-labda-7,13-dien-15-yl diphosphate + H2O = (13E)-labda-7,13-dien-15-ol + diphosphate
- ModelSEED rxn43129: H2O + (13E)-labda-7,13-dien-15-yl diphosphate = PPi + H+ + (13E)-Labda-7,13-dien-15-ol
